Organism: Coprinopsis cinerea (strain Okayama-7 / 130 / ATCC MYA-4618 / FGSC 9003) (Inky cap fungus) (Hormographiella aspergillata)

Member: Coprinoferrin synthetase, gene cpf1, UniProt A8NF97, EC 6.3.2.-
  Function: Nonribosomal peptide synthase; part of the gene cluster that mediates the biosynthesis of coprinoferrin, an acylated tripeptide hydroxamate siderophore (PubMed:31496254). The biosynthesis of coprinoferrin depends on the hydroxylation of ornithine to N(5)-hydroxyornithine, catalyzed by the monooxygenase cpf2 (PubMed:31496254). The second step, the acylation of N(5)-hydroxy-L-ornithine to yield N(5)-hexanoyl-N(5)-hydroxyl-L-ornithine is catalyzed by a not yet identified acyltransferase (Probable). Finally, assembly of coprinoferrin is catalyzed by the nonribosomal peptide synthase (NRPS) cpf1 via amide bond formation between three N(5)-hexanoyl-N(5)-hydroxyl-L-ornithine molecules to release the linear trimer (PubMed:31496254). Interestingly, proteins seemingly not directly related to biosynthesis, such as transcription factors, replication factors, and autophagy-related proteins, are conserved among the clusters homologous to the coprinoferrin cluster, suggesting that the cluster may also play developmental and cell biological functions (Probable).
  Evidence for the pathway: experimental (PMID:31496254)
Member: L-ornithine N(5)-monooxygenase, gene cpf2, UniProt A8NF99, EC 1.14.13.196
  L-ornithine + NADPH + O2 = N(5)-hydroxy-L-ornithine + NADP(+) + H2O [RHEA:41508]
  L-ornithine + NADH + O2 = N(5)-hydroxy-L-ornithine + NAD(+) + H2O [RHEA:41512]
  Cofactors: FAD
  Evidence for the pathway: curator inference (PMID:31496254)

Pathway: Siderophore biosynthesis in Coprinopsis cinerea (strain Okayama-7 / 130 / ATCC MYA-4618 / FGSC 9003) (Inky cap fungus) (Hormographiella aspergillata).
